iETEC_1333: Pyruvate Metabolism
Organism: Escherichia coli ETEC H10407
11 reactions and 29 genes.

1. Acetate kinase (ACKr), EC 2.7.2.15, 2.7.2.1
   Acetate + ATP <-> Acetyl phosphate + ADP  (cytosol)
   Genes: ETEC_3383 or ETEC_2431 or ETEC_1882
   Rhea 11354, 11355; KEGG R00315; MetaNetX MNXR95269

2. Phosphotransacetylase (PTAr), EC 2.3.1.8
   Acetyl-CoA + Phosphate <-> Acetyl phosphate + CoA  (cytosol)
   Genes: ETEC_2432 or ETEC_2562
   Rhea 19521, 19523; KEGG R00230; MetaNetX MNXR103319

3. Acetyl-CoA synthetase (ACS), EC 6.2.1.1
   Acetate + ATP + CoA -> Acetyl-CoA + AMP + Diphosphate  (cytosol)
   Genes: ETEC_4379
   Rhea 23179, 23178; KEGG R00235; MetaNetX MNXR95413

4. Acetaldehyde dehydrogenase (acetylating) (ACALD), EC 1.2.1.10
   Acetaldehyde + CoA + NAD+ <-> Acetyl-CoA + H+ + NADH  (cytosol)
   Genes: ETEC_0407 or ETEC_1343
   Rhea 23290, 23291; KEGG R00228; MetaNetX MNXR95210

5. Pyruvate synthase (POR5)
   CoA + 2 Flavodoxin semi oxidized + Pyruvate <-> Acetyl-CoA + CO2 + 2 Flavodoxin reduced + H+  (cytosol)
   Genes: (ETEC_0701 and ETEC_1452) or (ETEC_3088 and ETEC_1452)
   MetaNetX MNXR103064

6. Alcohol dehydrogenase (ethanol) (ALCD2x), EC 1.1.1.71, 1.1.1.1
   Ethanol + NAD+ <-> Acetaldehyde + H+ + NADH  (cytosol)
   Genes: ETEC_1548 or ETEC_1343 or ETEC_0412
   Rhea 25292, 25290; KEGG R00754; MetaNetX MNXR95725

7. D-lactate dehydrogenase (LDH_D), EC 1.1.1.28
   D-Lactate + NAD+ <-> H+ + NADH + Pyruvate  (cytosol)
   Genes: ETEC_2269 or ETEC_1455
   Rhea 16370, 16371; KEGG R00704; MetaNetX MNXR101037

8. Pyruvate formate lyase (PFL), EC 2.3.1.54
   CoA + Pyruvate -> Acetyl-CoA + Formate  (cytosol)
   Genes: (ETEC_0970 and ETEC_0971) or (ETEC_0970 and ETEC_3382) or (ETEC_4219 and ETEC_4220) or ((ETEC_0970 and ETEC_0971) and ETEC_2792)
   Rhea 11847, 11845; KEGG R00212; MetaNetX MNXR102514

9. Formate-hydrogen lyase (FHL)
   Formate + H+ -> CO2 + Hydrogen  (cytosol)
   Genes: ETEC_4389 and ETEC_2910 and ETEC_2911 and ETEC_2592 and ETEC_2913 and ETEC_2914 and ETEC_2915
   Rhea 27611, 27610; MetaNetX MNXR99594 Closed in the default model.

10. Pyruvate flavodoxin oxidoreductase (PFOR), EC 1.2.7.-, 1.2.7.1
   CoA + Flavodoxin (oxidized) - obsolete + H+ + Pyruvate -> Acetyl-CoA + CO2 + Flavodoxin (reduced) - obsolete  (cytosol)
   Genes: (ETEC_0701 and ETEC_1452) or (ETEC_3088 and ETEC_1452)
   KEGG R10866; MetaNetX MNXR102515

11. Oxaloacetate decarboxylase (OAADC), EC 4.1.1.3, 1.1.1.38, 1.1.1.40
   H+ + Oxaloacetate -> CO2 + Pyruvate  (cytosol)
   Genes: ETEC_1883
   Rhea 15641, 15642; KEGG R00217; MetaNetX MNXR102097

Genes: ETEC_0407, ETEC_1343, ETEC_3383, ETEC_2431, ETEC_1882, ETEC_4379, ETEC_1548, ETEC_0412, ETEC_4389, ETEC_2910, ETEC_2911, ETEC_2592, ETEC_2913, ETEC_2914, ETEC_2915, ETEC_2269, ETEC_1455, ETEC_1883, ETEC_0970, ETEC_0971, ETEC_3382, ETEC_4219, ETEC_4220, ETEC_2792, ETEC_2432, ETEC_2562, ETEC_0701, ETEC_1452, ETEC_3088